S1PR2: pathway-derived functional interactions
Reactome functional interaction network. Organism: Homo sapiens.

S1PR2 acts on [activation, same reaction] RHOA.
S1PR2 acts on [activation] MAPK1, MAPK14, MAPK3, MAPK8.
S1PR2 is functionally linked, without direction, to [same complex, shared input] GNA11, GNA12, GNA13, GNA14, GNA15, GNAI1, GNAI2, GNAI3, GNAO1, GNAQ, GNAT3, GNAZ, GNB1, GNG2.
S1PR2 is inhibited by (-) [inhibition] GPSM1, GPSM3.